Disease: Progressive familial intrahepatic cholestasis
KEGG disease H00624
Category: Inherited metabolic disorder

Progressive familial intrahepatic cholestasis (PFIC) is a heterogeneous group of rare, genetic autosomal recessive disorders characterized by unremitting cholestasis and progression to liver failure. The course of the disease involves portal hypertension, liver failure, cirrhosis, hepatocellular carcinoma along with several extra hepatic manifestations. The pathogenesis of PFIC revolves around defective bile acid synthesis, transport, and/or excretion.

Genes:
* (PFIC1) ATP8B1 (ATPase phospholipid transporting 8B1)
* (PFIC2) ABCB11 (ATP binding cassette subfamily B member 11)
* (PFIC3) ABCB4 (ATP binding cassette subfamily B member 4)
* (PFIC4) TJP2 (tight junction protein 2)
* (PFIC5) NR1H4 (nuclear receptor subfamily 1 group H member 4)
* (PFIC6) SLC51A (solute carrier family 51 member A)
* (PFIC7) USP53 (ubiquitin specific peptidase 53)
* (PFIC8) KIF12 (kinesin family member 12)
* (PFIC9) ZFYVE19 (zinc finger FYVE-type containing 19)
* (PFIC10) MYO5B (myosin VB)
* (PFIC11) SEMA7A (semaphorin 7A (JohnMiltonHagen blood group))
* (PFIC12) VPS33B (VPS33B late endosome and lysosome associated)
* (PFIC13) PSKH1 (protein serine kinase H1)

Pathways:
* Bile secretion (hsa04976)
* Cholesterol metabolism (hsa04979)
* Tight junction (hsa04530)
* IGSF CAM signaling (hsa04517)

Networks:
* Cytoskeleton in neurons (nt06541)
* IgSF CAM signaling (nt06546)

Drugs:
* Maralixibat chloride
* Odevixibat hydrate

Classification:
* Human diseases in ICD-11 classification > 05 Endocrine, nutritional or metabolic diseases > Metabolic disorders > Inborn errors of metabolism > 5C52  Inborn errors of lipid metabolism
* Human diseases in ICD-11 classification > 05 Endocrine, nutritional or metabolic diseases > Metabolic disorders > Inborn errors of metabolism > 5C58  Inborn errors of porphyrin or heme metabolism
* Pathway-based classification of diseases > Cellular processes > nt06546  IgSF CAM signaling
* Pathway-based classification of diseases > Cellular processes > nt06541  Cytoskeleton in neurons

Cross-references:
* ICD-11: 5C58.03 5C52.11
* MeSH: D002780
* OMIM: 211600 601847 602347 615878 617049 619484 619658 619662 619849 619868 619874 620010 620962

References:
* Gaur K and Sakhuja P. Progressive familial intrahepatic cholestasis: A comprehensive review of a challenging liver disease. Indian J Pathol Microbiol 60:2-7 (2017) doi:10.4103/0377-4929.200040
* Amer S and Hajira A. A Comprehensive Review of Progressive Familial Intrahepatic Cholestasis (PFIC): Genetic Disorders of Hepatocanalicular Transporters. Gastroenterology Res 7:39-43 (2014) doi:10.14740/gr609e
* Bull LN et al. A gene encoding a P-type ATPase mutated in two forms of hereditary cholestasis. Nat Genet 18:219-24 (1998) PMID:9500542 [PFIC1]
* Strautnieks SS et al. A gene encoding a liver-specific ABC transporter is mutated in progressive familial intrahepatic cholestasis. Nat Genet 20:233-8 (1998) PMID:9806540 [PFIC2]
* de Vree JM et al. Mutations in the MDR3 gene cause progressive familial intrahepatic cholestasis. Proc Natl Acad Sci U S A 95:282-7 (1998) PMID:9419367 [PFIC3]
* Sambrotta M et al. Mutations in TJP2 cause progressive cholestatic liver disease. Nat Genet 46:326-8 (2014) PMID:24614073 [PFIC4]
* Gomez-Ospina N et al. Mutations in the nuclear bile acid receptor FXR cause progressive familial intrahepatic cholestasis. Nat Commun 7:10713 (2016) PMID:26888176 [PFIC5]
* Gao E et al. Organic Solute Transporter Alpha Deficiency: A Disorder With Cholestasis, Liver Fibrosis, and Congenital Diarrhea. Hepatology 71:1879-1882 (2020) PMID:31863603 [PFIC6]
* Zhang J et al. Low-GGT intrahepatic cholestasis associated with biallelic USP53 variants: Clinical, histological and ultrastructural characterization. Liver Int 40:1142-1150 (2020) PMID:32124521 [PFIC7]
* Stalke A et al. KIF12 Variants and Disturbed Hepatocyte Polarity in Children with a Phenotypic Spectrum of Cholestatic Liver Disease. J Pediatr 240:284-291.e9 (2022) PMID:34555379 [PFIC8]
* Luan W et al. Biallelic loss-of-function ZFYVE19 mutations are associated with congenital hepatic fibrosis, sclerosing cholangiopathy and high-GGT cholestasis. J Med Genet 58:514-525 (2021) PMID:32737136 [PFIC9]
* Gonzales E et al. MYO5B mutations cause cholestasis with normal serum gamma-glutamyl transferase activity in children without microvillous inclusion disease. Hepatology 65:164-173 (2017) PMID:27532546 [PFIC10]
* Pan Q et al. A homozygous R148W mutation in Semaphorin 7A causes progressive familial intrahepatic cholestasis. EMBO Mol Med 13:e14563 (2021) PMID:34585848 [PFIC11]
* Qiu YL et al. Novel missense mutation in VPS33B is associated with isolated low gamma-glutamyltransferase cholestasis: Attenuated, incomplete phenotype of  arthrogryposis, renal dysfunction, and cholestasis syndrome. Hum Mutat 40:2247-2257 (2019) PMID:31479177 [PFIC12]
* Maddirevula S et al. Large-scale genomic investigation of pediatric cholestasis reveals a novel hepatorenal ciliopathy caused by PSKH1 mutations. Genet Med 26:101231 (2024) PMID:39132680 [PFIC13]
